DPPA4: pathway-derived functional interactions
Reactome functional interaction network. Organism: Homo sapiens.

DPPA4 is functionally linked, without direction, to [same complex, shared input] DPPA2, TP53.